Peptidoglycan biosynthesis in Shewanella sp. (strain MR-4)

Class: Cell wall biogenesis

Member: D-alanine--D-alanine ligase, gene ddl (Shewmr4_2129), UniProt Q0HIB5, EC 6.3.2.4
  2 D-alanine + ATP = D-alanyl-D-alanine + ADP + phosphate + H(+) [RHEA:11224]
  Cofactors: Mg(2+), Mn(2+)
  Location: Cytoplasm
  Evidence for the pathway: by sequence model
Member: Phospho-N-acetylmuramoyl-pentapeptide-transferase, gene mraY (Shewmr4_3573), UniProt Q0HE80, EC 2.7.8.13
  UDP-N-acetyl-alpha-D-muramoyl-L-alanyl-gamma-D-glutamyl-meso-2,6-diaminopimeloyl-D-alanyl-D-alanine + di-trans,octa-cis-undecaprenyl phosphate = di-trans,octa-cis-undecaprenyl diphospho-N-acetyl-alpha-D-muramoyl-L-alanyl-D-glutamyl-meso-2,6-diaminopimeloyl-D-alanyl-D-alanine + UMP [RHEA:28386]
  Cofactors: Mg(2+)
  Location: Cell inner membrane; Multi-pass membrane protein
  Function: Catalyzes the initial step of the lipid cycle reactions in the biosynthesis of the cell wall peptidoglycan: transfers peptidoglycan precursor phospho-MurNAc-pentapeptide from UDP-MurNAc-pentapeptide onto the lipid carrier undecaprenyl phosphate, yielding undecaprenyl-pyrophosphoryl-MurNAc-pentapeptide, known as lipid I.
  Evidence for the pathway: by sequence model
Member: UDP-N-acetylglucosamine 1-carboxyvinyltransferase, gene murA (Shewmr4_0685), UniProt Q0HMF2, EC 2.5.1.7
  phosphoenolpyruvate + UDP-N-acetyl-alpha-D-glucosamine = UDP-N-acetyl-3-O-(1-carboxyvinyl)-alpha-D-glucosamine + phosphate [RHEA:18681]
  Location: Cytoplasm
  Function: Cell wall formation. Adds enolpyruvyl to UDP-N-acetylglucosamine.
  Evidence for the pathway: by sequence model
Member: UDP-N-acetylenolpyruvoylglucosamine reductase, gene murB (Shewmr4_0181), UniProt Q0HNV5, EC 1.3.1.98
  UDP-N-acetyl-alpha-D-muramate + NADP(+) = UDP-N-acetyl-3-O-(1-carboxyvinyl)-alpha-D-glucosamine + NADPH + H(+) [RHEA:12248]
  Cofactors: FAD
  Location: Cytoplasm
  Evidence for the pathway: by sequence model
Member: UDP-N-acetylmuramate--L-alanine ligase, gene murC (Shewmr4_3569), UniProt Q0HE84, EC 6.3.2.8
  UDP-N-acetyl-alpha-D-muramate + L-alanine + ATP = UDP-N-acetyl-alpha-D-muramoyl-L-alanine + ADP + phosphate + H(+) [RHEA:23372]
  Location: Cytoplasm
  Function: Cell wall formation.
  Evidence for the pathway: by sequence model
Member: UDP-N-acetylglucosamine--N-acetylmuramyl-(pentapeptide) pyrophosphoryl-undecaprenol N-acetylglucosamine transferase, gene murG (Shewmr4_3570), UniProt Q0HE83, EC 2.4.1.227
  di-trans,octa-cis-undecaprenyl diphospho-N-acetyl-alpha-D-muramoyl-L-alanyl-D-glutamyl-meso-2,6-diaminopimeloyl-D-alanyl-D-alanine + UDP-N-acetyl-alpha-D-glucosamine = di-trans,octa-cis-undecaprenyl diphospho-[N-acetyl-alpha-D-glucosaminyl-(1->4)]-N-acetyl-alpha-D-muramoyl-L-alanyl-D-glutamyl-meso-2,6-diaminopimeloyl-D-alanyl-D-alanine + UDP + H(+) [RHEA:31227]
  Location: Cell inner membrane; Peripheral membrane protein; Cytoplasmic side
  Function: Cell wall formation. Catalyzes the transfer of a GlcNAc subunit on undecaprenyl-pyrophosphoryl-MurNAc-pentapeptide (lipid intermediate I) to form undecaprenyl-pyrophosphoryl-MurNAc-(pentapeptide)GlcNAc (lipid intermediate II).
  Evidence for the pathway: by sequence model
Member: Glutamate racemase, gene murI (Shewmr4_0179), UniProt Q0HNV7, EC 5.1.1.3
  L-glutamate = D-glutamate [RHEA:12813]
  Function: Provides the (R)-glutamate required for cell wall biosynthesis.
  Evidence for the pathway: by sequence model
